MNXR138064: N-acylsphingosine amidohydrolase

Reaction: sphing-4-enine + Rtotal c = N-acylsphingosine + H2O
Not balanced or not checked.
Compounds:
- sphing-4-enine (MNXM1364420; chebi:26743), C18H37NO2, charge 0, SMILES CCCCCCCCCCCCCC=C[C@@H](O)[C@@H](N)CO
- Rtotal c (MNXM739608; biggM:Rtotal), CO2*, charge -1, SMILES [*]C(=O)[O-]
- N-acylsphingosine (MNXM726199; biggM:crm_cho), C19H36NO3*, charge 0, SMILES [*]C(=O)N[C@@H](CO)[C@H](O)/C=C/CCCCCCCCCCCCC
- H2O (WATER; mnx:WATER), H2O, charge 0, SMILES [H]O[H]

The same reaction in each source database:
- BiGG ASAH1_cho (N-acylsphingosine amidohydrolase): Rtotal c + Sphingosine cytosol = H2O H2O + N-acylsphingosine
